Causal activity model. Organism: Danio rerio.

1. activity of pex1 [PMID 41268363]
   is causally upstream of or within regulation of peroxisome organization [PMID 41268363]
2. activity of pex1 [PMID 41268363]
   is causally upstream of or within lipid homeostasis [PMID 41268363]
3. activity of pex1 [PMID 41268363]
   is causally upstream of or within retina layer formation [PMID 41268363]

Gene products: pex1

Model: Regulation of peroxisome organization enabled by pex1 Drer